EC 1.4.1.4: glutamate dehydrogenase (NADP+) (BRENDA) (part 5 of 6)

Lee, Y.J.; Kim, K.J.; Kang, H.Y.; Kim, H.R.; Maeng, P.J. Involvement of GDH3-encoded NADP+-dependent glutamate dehydrogenase in yeast cell resistance to stress-induced apoptosis in stationary phase cells (2012), J. Biol. Chem., 287, 44221-44233.
Organisms: Saccharomyces cerevisiae, Saccharomyces cerevisiae BY4741
Protein: two NADP+-dependent glutamate dehydrogenases encoded by GDH1 and GDH3 [Saccharomyces cerevisiae, Saccharomyces cerevisiae BY4741]
Natural substrates and products: L-glutamate + H2O + NADP+ <=> 2-oxoglutarate + NH3 + NADPH + H+ [Saccharomyces cerevisiae, Saccharomyces cerevisiae BY4741]
Cofactors: NADP+ [Saccharomyces cerevisiae]; NADPH [Saccharomyces cerevisiae]
Function: malfunction (Gdh3-null cells show accelerated chronological aging and hypersusceptibility to thermal and oxidative stress during stationary phase. Upon exposure to oxidative stress, Gdh3-null strains display a rapid loss in viability associated with typical apoptotic hallmarks, i.e. reactive oxygen species accumulation, nuclear fragmentation, DNA breakage, and phosphatidylserine translocation. In addition, Gdh3-null cells, but not Gdh1-null cells, have a higher tendency toward GSH depletion and subsequent reactive oxygen species accumulation than did wild-type cells. GSH depletion is rescued by exogenous GSH or glutamate. The hypersusceptibility of stationary phase Gdh3-null cells to stress-induced apoptosis is suppressed by deletion of GDH2. Gdh1, but not Gdh3, is subjected to stationary phase-specific degradation in which the Lys-426 residue in the Box420Gdh1 region plays an essential role) [Saccharomyces cerevisiae]; physiological function (involvement of GDH3-encoded NADP+-dependent glutamate dehydrogenase in yeast cell resistance to stress-induced apoptosis in stationary phase cells, overview. GDH1, but not GDH3, is responsible for the resistance against stress-induced apoptosis in logarithmic phase cells, Necessity of GDH3 for the resistance to stress-induced apoptosis and chronological aging is due to the stationary phase-specific expression of GDH3 and concurrent degradation of Gdh1 in which the Lys-426 residue plays an essential role) [Saccharomyces cerevisiae]
Variants: K419A (site-directed mutagenesis of GDH1) [Saccharomyces cerevisiae]; K420A (site-directed mutagenesis of GDH1) [Saccharomyces cerevisiae]; K423A (site-directed mutagenesis of GDH1) [Saccharomyces cerevisiae]; K426A (site-directed mutagenesis of GDH1) [Saccharomyces cerevisiae]; promoter swapping and site-directed mutagenesis of GDH1 and GDH3, construction of gene disruption null mutants of both genes, phenotypes and mutant activities, overview [Saccharomyces cerevisiae]
Cloning: genes GDH1 and GDH3, recombinant expression of FLAG-tagged wild-type and mutant GDH1 and GDH3 in yeast cells [Saccharomyces cerevisiae]
Names used: NADP+-dependent glutamate dehydrogenase [Saccharomyces cerevisiae]; NADP-GDH [Saccharomyces cerevisiae]

Tang, Y.; Sieg, A.; Trotter, P.J. 13C-metabolic enrichment of glutamate in glutamate dehydrogenase mutants of Saccharomyces cerevisiae (2011), Microbiol. Res., 166, 521-530.
Organisms: Saccharomyces cerevisiae
Natural substrates and products: 2-oxoglutarate + NH3 + NADPH + H+ => L-glutamate + H2O + NADP+; in yeast, NADP+-dependent enzymes, EC 1.4.1.4, encoded by GDH1 and GDH3, are reported to synthesize glutamate from 2-oxtoglutarate, while an NAD+-dependent enzyme, EC 1.4.1.2, encoded by GDH2, catalyzes the reverse reaction. Gdh1p is the primary GDH enzyme and Gdh2p and Gdh3p play evident roles during aerobic glutamate metabolism
Cofactors: NADP+
Function: physiological function (Gdh1p is the primary GDH enzyme and Gdh3p plays an evident role during aerobic glutamate metabolism)
Source tissue: culture condition:acetate/raffinose-grown cell
Variants: construction of enzyme deletion mutants DELTAgdh1 and DELTAgdh3, the mutants show less than 20% of wild-type activity, genotypes and phenotypes, overview
pH optimum: 7.8 (assay at)
Names used: GDH3

BRENDA reference 725918
Organisms: Plasmodium falciparum
Protein: Q8ILF7, PF3D7_1416500 (Q8ILT0) (Q8ILF7: GDH2; PF3D7_1416500 (Q8ILT0): GDH1)
Natural substrates and products: 2-oxoglutarate + NH3 + NADPH + H+ <=> L-glutamate + H2O + NADP+; L-glutamate + H2O + NADP+ <=> 2-oxoglutarate + NH3 + NADPH + H+; Like PfGDH1, PfGDH2 is an NADP(H)-dependent enzyme with a specific activity comparable to PfGDH1 but with slightly higher Km values for its substrates; PfGDH1, like PfGDH2, is an NADP(H)-dependent enzyme with a specific activity comparable to PfGDH2 but with slightly lower Km values for its substrates
Substrates and products: 2-oxoglutarate + NH3 + NADPH + H+ <=> L-glutamate + H2O + NADP+ (referred reaction)
Cofactors: no activity with NAD+; NADP+; NADPH
Inhibitors (-): bithionol; GW5074; Hexachlorophene (15% inhibition at 0.016 mM; 80% inhibition at 0.016 mM); inhibitors hexachlorophene, GW5074, and bithionol are more effective on PfGDH2 than on PfGDH1; inhibitors hexachlorophene, GW5074, and bithionol are more effective on PfGDH2 than on PfGDH1
IC50: 0.0252 mM for bithionol (pH 8.0, 25°C, recombinant enzyme); 0.12 mM for bithionol (pH 8.0, 25°C, recombinant enzyme); 0.139 mM for GW5074 (pH 8.0, 25°C, recombinant enzyme); 0.15 mM for GW5074 (pH 8.0, 25°C, recombinant enzyme)
KM: 0.007 mM for NADPH (pH 7.0, 25°C, recombinant enzyme); 0.012 mM for NADPH (pH 7.0, 25°C, recombinant enzyme); 0.019 mM for NADP+ (pH 8.0, 25°C, recombinant enzyme); 0.02 mM for NADP+ (pH 8.0, 25°C, recombinant enzyme); 0.2 mM for 2-oxoglutarate (pH 7.0, 25°C, recombinant enzyme); 0.365 mM for 2-oxoglutarate (pH 7.0, 25°C, recombinant enzyme); 0.61 mM for L-glutamate (pH 8.0, 25°C, recombinant enzyme); 1.05 mM for L-glutamate (pH 8.0, 25°C, recombinant enzyme)
kcat: 0.367 s-1 for L-glutamate (pH 8.0, 25°C, recombinant enzyme); 25 s-1 for 2-oxoglutarate (pH 7.0, 25°C, recombinant enzyme); 53.33 s-1 for 2-oxoglutarate (pH 7.0, 25°C, recombinant enzyme); 78.33 s-1 for L-glutamate (pH 8.0, 25°C, recombinant enzyme)
kcat/KM: 0.75 mM-1 s-1 for L-glutamate (pH 8.0, 25°C, recombinant enzyme); 6 mM-1 s-1 for L-glutamate (pH 8.0, 25°C, recombinant enzyme); 14.67 mM-1 s-1 for 2-oxoglutarate (pH 7.0, 25°C, recombinant enzyme); 1250 mM-1 s-1 for 2-oxoglutarate (pH 7.0, 25°C, recombinant enzyme)
Specific activity: 4 µmol/min/mg (deamination, pH 8.0, 25°C, recombinant enzyme); 9 µmol/min/mg (deamination, pH 8.0, 25°C, recombinant enzyme); 28 µmol/min/mg (amination, pH 8.0, 25°C, recombinant enzyme); 61 µmol/min/mg (amination, pH 8.0, 25°C, recombinant enzyme)
Function: the parasitic enzyme does not contain the antenna domain, responsible for allosteric regulation in the mammalian enzymes; the three-dimensional structure of hexameric PfGDH2 is solved to 3.1 A resolution, overview. The parasitic enzyme does not contain the antenna domain, responsible for allosteric regulation in the mammalian enzymes
Localisation: apicoplast (GDH2 co-localizes with the acyl carrier protein); cytosol
Subunits: hexamer (6 * 52546, GDH1, sequence calculation); hexamer (6 * 54024, GDH2, sequence calculation); the subunit interactions are mediated by networks of salt bridges and hydrogen bonds, monome-monomer interaction, overview; the three-dimensional structure of hexameric PfGDH2 is solved to 3.1 A resolution, overview. The subunit interactions are mainly assisted by hydrogen bonds and hydrophobic interactions, monome-monomer interaction, overview
Molecular weight: 52546 Da (6 * 52546, GDH1, sequence calculation); 54024 Da (6 * 54024, GDH2, sequence calculation); 300000 Da (recombinant enzyme, gel filtration)
pH optimum: 7 (amination, assay at); 8 (deamination, assay at)
Temperature optimum: 25 °C (assay at); 25 °C (amination, assay at)
pI: 7.48 (sequence calculation); 9.09 (sequence calculation)
Thermal stability: 80 °C (purified enzyme, 10 min, stable)
Crystal structure: purified recombinant detagged GDH2, 0.0025 ml of 16 mg/ml protein in 100 mM Tris, 500 mM NaCl, pH 7.8, mixed with 0.0025 ml of reservoir solution containing 0.2 M magnesium chloride hexahydrate, 0.1 M Tris/HCl pH 8.5, 30% PEG 4000 including 0.01 M spermine tetra HCl droplet concentration and 10 mM glutamate, X-ray diffraction structure determination and analysis at 3.1 A resolution
Cloning: gene GDH1, DNA and amino acid sequence determination and analysis, overexpression as His6-tagged protein in Escherichia coli strain KRX; gene GDH1, expression as His6-tagged enzyme in Escherichia coli strain M15, method optimization
Purification: recombinant His6-tagged GDH2 from Escherichia coli strain KRX by nickel affinity chromatography and gel filtration
Names used: GDH1; GDH2; glutamate dehydrogenase 1; glutamate dehydrogenase 2

Abiko, T.; Wakayama, M.; Kawakami, A.; Obara, M.; Kisaka, H.; Miwa, T.; Aoki, N.; Ohsugi, R. Changes in nitrogen assimilation, metabolism, and growth in transgenic rice plants expressing a fungal NADP(H)-dependent glutamate dehydrogenase (gdhA) (2010), Planta, 232, 299-311.
Organisms: Aspergillus niger
Protein: gene gdhA
Natural substrates and products: L-glutamate + H2O + NADP+ <=> 2-oxoglutarate + NH3 + NADPH + H+
Cofactors: NADP+; NADPH
Metals and ions: Ca2+ has no effects on the aminating activity of NADP(H)-GDH
KM: 0.041 mM for NADP+ (pH 8.0, 30°C, recombinant enzyme); 0.34 mM for NADPH (pH 8.0, 30°C, recombinant enzyme); 1.16 mM for NH3 (pH 8.0, 30°C, recombinant enzyme); 3.97 mM for 2-oxoglutarate (pH 8.0, 30°C, recombinant enzyme); 15.15 mM for L-glutamate (pH 8.0, 30°C, recombinant enzyme)
Function: metabolism (both NADP(H)-GDH (gdhA) and glutamine synthetase play important roles in ammonium assimilation)
Source tissue: root; shoot
pH optimum: 8 (assay at)
Temperature optimum: 30 °C (assay at)
Cloning: gene gdhA, phylogenetic analysis, expression of His6-tagged GdhA in Escherichia coli, ectopic expression in the cytoplasm of transgenic Oryza sativa plants. The introduced gdhA, together with the endogenous glutamine synthetase, directly assimilates NH4 + absorbed from the roots. NADP(H)-GDH activities in the gdhA-transgenic lines are markedly higher than those in a control line
Purification: recombinant His6-tagged GdhA from Escherichia coli by nickel affinity chromatography
Names used: GDH; NADP(H)-dependent glutamate dehydrogenase; NADP(H)-GDH

Sedelnikova, S.E.; Yip, K.S.; Stillman, T.J.; Ma, K.; Adams, M.W.; Robb, F.T.; Rice, D.W. Crystallization of the glutamate dehydrogenase from the hyperthermophilic archaeon Thermococcus litoralis (1996), Acta Crystallogr. Sect. D, 52, 1185-1187.
Organisms: Thermococcus litoralis, Thermococcus litoralis DSM 5473
Protein: gdhA (Q56304) [Thermococcus litoralis, Thermococcus litoralis DSM 5473]
Thermal stability: 100 °C (half-life: 2 h) [Thermococcus litoralis]
Crystal structure: hanging-drop method of vapour diffusion using an ammonium sulfate and PEG mixture as the precipitant. The crystals belong to the monoclinic system and are in space group C2 with unit-cell dimensions a = 142.7, b = 202.0, c = 125.8 A with beta = 113.1 degrees with a hexamer in the asymmetric unit [Thermococcus litoralis]
Names used: NADP(+)-dependent glutamate dehydrogenase [Thermococcus litoralis]

Bhuiya, M.W.; Tsuge, H.; Sakuraba, H.; Yoneda, K.; Katunuma, N.; Ohshima, T. Crystallization and preliminary X-ray diffraction analysis of glutamate dehydrogenase from an aerobic hyperthermophilic archaeon, Aeropyrum pernix K1 (2002), Acta Crystallogr. Sect. D, 58, 1338-1339.
Organisms: Aeropyrum pernix, Aeropyrum pernix DSM 11879
Crystal structure: crystallized by the hanging-drop vapour-diffusion method using polyethylene glycol (PEG) 400 as the precipitant [Aeropyrum pernix]
Names used: NADP-dependent GluDH [Aeropyrum pernix]

Lee, M.K.; Gonzalez, J.M.; Robb, F.T. Extremely thermostable glutamate dehydrogenase (GDH) from the freshwater archaeon Thermococcus waiotapuensis: cloning and comparison with two marine hyperthermophilic GDHs (2002), Extremophiles, 6, 151-159.
Organisms: Thermococcus waiotapuensis
Protein: Q977X9
Substrates and products: L-glutamate + H2O + NADP+ <=> 2-oxoglutarate + NH3 + NADPH + H+
Metals and ions: CaCl2 (10 mM, 1.3fold increase in activity); MgSO4 (10 mM, 1.3fold increase in activity)
Inhibitors (-): KCl (1 M, 30% loss of activity)
KM: 0.1-1 mM for NADP+ (pH 8.0, 80°C); 0.17 mM for NADPH (pH 8.0, 80°C); 0.27 mM for 2-oxoglutarate (pH 8.0, 80°C); 1.3 mM for L-glutamate (pH 8.0, 80°C); 9.2 mM for NH3 (pH 8.0, 80°C)
kcat: 141 s-1 for L-glutamate (pH 8.0, 80°C); 163 s-1 for NH3 (pH 8.0, 80°C); 1209 s-1 for NADP+ (pH 8.0, 80°C); 2530 s-1 for 2-oxoglutarate (pH 8.0, 80°C); 14710 s-1 for NADPH (pH 8.0, 80°C)
kcat/KM: 133 mM-1 s-1 for NADP+ (pH 8.0, 80°C); 183 mM-1 s-1 for L-glutamate (pH 8.0, 80°C); 683 mM-1 s-1 for 2-oxoglutarate (pH 8.0, 80°C); 1500 mM-1 s-1 for NH3 (pH 8.0, 80°C); 2500 mM-1 s-1 for NADPH (pH 8.0, 80°C)
Specific activity: 160 µmol/min/mg (pH 8.0, 80°C)
Subunits: hexamer (6 * 45000, SDS-PAGE)
Molecular weight: 45000 Da (6 * 45000, SDS-PAGE); 259000 Da (gel filtration)
pH optimum: 7; 8 (assay at)
Temperature optimum: 80 °C (assay at); 84 °C
Temperature range: 90 °C (some decrease in specific activity is above 90°C)
Thermal stability: 104 °C (half-life is 4.2 min in absence of KCl and 3.3 min in presence of 1 M KCl)

Ferrer, J.; Cremades, R.; Pire, C.; Bonete, M.J. Fluorescence and quenching comparative studies of halophilic and bovine glutamate dehydrogenase (1998), J. Photochem. Photobiol. B, 47, 148-154.
Organisms: Bos taurus, Haloferax mediterranei
Substrates and products: L-glutamate + H2O + NADP+ -> 2-oxoglutarate + NH3 + NADPH + H+ [Bos taurus, Haloferax mediterranei]
Subunits: homohexamer [Bos taurus, Haloferax mediterranei]
pH optimum: 8 (assay at) [Bos taurus, Haloferax mediterranei]
Temperature optimum: 25 °C (assay at) [Bos taurus, Haloferax mediterranei]
Organic solvents: guanidine-HCl (the denaturation process is accompanied by an exposure to the solvent of the tryptophan residues, as manifested by the red shift of the emission maximum in both cases. The unfolding of Haloferax mediterranei glutamate dehydrogenase is a gradual process, which is accompanied by a loss in enzyme activity. Fluorescence quenching by external quenchers, KI and acrylamide, has also been carried out. The tryptophan residues in the protein are more exposed to the solvent in Haloferax mediterranei than in bovine glutamate dehydrogenase. The total amount of tryptophan residues is nearly the same for both enzymes) [Bos taurus, Haloferax mediterranei]
Names used: NADP-glutamate dehydrogenase [Bos taurus, Haloferax mediterranei]

Sun, M.M.; Caillot, R.; Mak, G.; Robb, F.T.; Clark, D.S. Mechanism of pressure-induced thermostabilization of proteins: studies of glutamate dehydrogenases from the hyperthermophile Thermococcus litoralis (2001), Protein Sci., 10, 1750-1757.
Organisms: Thermococcus litoralis, Thermococcus litoralis DSM 5473
Protein: gdhA (Q56304) [Thermococcus litoralis, Thermococcus litoralis DSM 5473]
Substrates and products: L-glutamate + H2O + NADP+ -> 2-oxoglutarate + NH3 + NADPH + H+ [Thermococcus litoralis, Thermococcus litoralis DSM 5473]
Variants: D167T (the mutant enzyme is slightly more thermostable than the wild-type enzyme) [Thermococcus litoralis]; T138E (the mutant enzyme is much less thermostable than the wild-type enzyme) [Thermococcus litoralis]
Subunits: hexamer [Thermococcus litoralis]
Thermal stability: wild-type enzyme and mutant enzymes D167T and T138E are thermostabilized, although to different degrees, by the application of 500 atm. The degree of pressure stabilization correlated with GDH stability as well as the magnitude of electrolyte is proposed that pressure stabilizes against thermoinactivation by shifting the equilibrium between conformational substrates of the glutamate dehydrogenase hexamer, thus inhibiting irreversible aggregation [Thermococcus litoralis]; 86 °C (t1/2 at 5 atm at 86°C is 68 min withjout trehalose and 50 min in presence of 0.5 M trehalose, mutant enzyme T138E) [Thermococcus litoralis]; 87 °C (t1/2 at 5 atm at 87°C is 60 min, mutant enzyme T138E) [Thermococcus litoralis]; 90 °C (t1/2 at 5 atm at 90°C is 22 min, mutant enzyme T138E) [Thermococcus litoralis]; 92 °C (t1/2 at 5 atm at 92°C is 10 min, mutant enzyme T138E) [Thermococcus litoralis]; 99 °C (t1/2 at 5 atm at 98.8°C is 97 min, wild-type enzyme) [Thermococcus litoralis]; 100 °C (t1/2 at 5 atm at 100°C is 79 min without trehalose and 185 min in presence of 0.5 M trehalose, wild-type enzyme) [Thermococcus litoralis]; 101 °C (t1/2 at 5 atm at 101.4°C is 29 min, wild-type enzyme) [Thermococcus litoralis]; 102 °C (t1/2 at 5 atm at 101.5°C is 80 min without trehalose and 129 min in presence of 0.5 M trehalose, mutant enzyme D167T) [Thermococcus litoralis]; 103 °C (t1/2 at 5 atm at 102.9°C is 67 min, mutant enzyme D167T) [Thermococcus litoralis]; 104 °C (t1/2 at 5 atm at 104°C is 32 min, mutant enzyme D167T) [Thermococcus litoralis]
Stability: wild-type enzyme and mutant enzymes D167T and T138E are thermostabilized by threhalose. [Thermococcus litoralis]; wild-type enzyme and mutant enzymes D167T and T138E are thermostabilized, although to different degrees, by the application of 500 atm. The degree of pressure stabilization correlated with GDH stability as well as the magnitude of electrostatic repulsion created by residues at positions 138 and 167 [Thermococcus litoralis]

Prakash, P.; Walvekar, A.; Punekar, N.; Bhaumik, P. Purification, crystallization and preliminary X-ray diffraction analysis of NADP-dependent glutamate dehydrogenase from Aspergillus niger (2014), Acta Crystallogr. Sect. F, 70, 1508-1512 .
Organisms: Aspergillus niger
Substrates and products: L-glutamate + H2O + NADP+ -> 2-oxoglutarate + NH3 + NADPH + H+
Specific activity: 631 µmol/min/mg (pH 8.0, 23°C)
Subunits: x * 49390, calculated, x * 49400, DS-PAGE
Crystal structure: to 2.9 A resolution, space group R32, with unit-cell parameters a = b = 173.8, c = 241.5 A, alpha = beta = 90°, gamma = 120°. The crystals exhibit a high solvent content (83.0%) with only one molecule in the asymmetric unit
Cloning: expression in Escherichia coli

Oliveira, T.; Sharkey, M.; Engel, P.; Khan, A. Crystal structure of a chimaeric bacterial glutamate dehydrogenase (2016), Acta Crystallogr. Sect. F, 72, 462-466 .
Organisms: Escherichia coli
Protein: gdhA (P00370)
Variants: chimeric protein consisting of domain I from NAD+-dependent GDH of Clostridium symbiosum, residues 1-200, domain II from NADP+-dependent GDH of Escherichia coli, residues 201-404 and the C-terminal helix again from Clostridium symbiosum, residues 405-448 which re-enters domain I. Domain II maintains its structural and functional integrity independent of the hinge and domain I. The enzyme is fully functional and retains the preference for NADP+ cofactor from the parent E. coli domain II
Crystal structure: chimeric protein consisting of domain I from NAD+-dependent GDH of Clostridium symbiosum, residues 1-200, domain II from NADP+-dependent GDH of Escherichia coli, residues 201-404 and the C-terminal helix again from Clostridium symbiosum, residues 405-448 which re-enters domain I. Domain II maintains its structural and functional integrity independent of the hinge and domain I. The enzyme is fully functional and retains the preference for NADP+ cofactor from the parent E. coli domain II
Names used: GdhA

Zhu, J.; Lu, K.; Xu, X.; Wang, X.; Shi, J. Purification and characterization of a novel glutamate dehydrogenase from Geotrichum candidum with higher alcohol and amino acid activity (2017), AMB Express, 7, 009 .
Organisms: Geotrichum candidum, Geotrichum candidum S12
Substrates and products: 2-oxoglutarate + NH3 + NADPH + H+ <=> L-glutamate + H2O + NADP+ (136% of the activtiy with L-glutamate) [Geotrichum candidum, Geotrichum candidum S12]; L-glutamate + H2O + NADP+ <=> 2-oxoglutarate + NH3 + NADPH + H+ [Geotrichum candidum, Geotrichum candidum S12]; enzyme additionally shows activity towards hexanol and isoamyl alcohol [Geotrichum candidum, Geotrichum candidum S12]
Inhibitors (-): ATP (1 mM, 14.4% residual activity) [Geotrichum candidum]; Ca2+ (5 mM, 93.5% residual activity) [Geotrichum candidum]; dithiothreitol (1 mM, 30.7% residual activity) [Geotrichum candidum]; EDTA (1 mM, 5.3% residual activity) [Geotrichum candidum]; Mg2+ (5 mM, 68% residual activity) [Geotrichum candidum]; Mn2+ (5 mM, 51.8% residual activity) [Geotrichum candidum]; NAD+ (0.3 mM, 50.5% residual activity) [Geotrichum candidum]; NADH (0.3 mM, 5.3% residual activity) [Geotrichum candidum]; NADPH (0.3 mM, 3.8% residual activity) [Geotrichum candidum]; Pb2+ (5 mM, 19.8% residual activity) [Geotrichum candidum]
KM: 0.00007 mM for NADP+ (pH not specified in the publication, 30°C) [Geotrichum candidum]; 0.00013 mM for NADPH (pH not specified in the publication, 30°C) [Geotrichum candidum]; 0.004 mM for 2-oxoglutarate (pH not specified in the publication, 30°C) [Geotrichum candidum]; 0.0417 mM for L-glutamate (pH not specified in the publication, 30°C) [Geotrichum candidum]
Specific activity: 3802.7 µmol/min/mg (pH not specified in the publication, 30°C) [Geotrichum candidum]
Subunits: tetramer (4 * 51400, SDS-PAGE) [Geotrichum candidum]
Molecular weight: 223000 Da (PAGE) [Geotrichum candidum]
pH optimum: 4 [Geotrichum candidum]
Temperature optimum: 30 °C [Geotrichum candidum]
pH stability: 2.2-7 [Geotrichum candidum]
Thermal stability: 40 °C (stable below) [Geotrichum candidum]

Son, H.F.; Kim, I.K.; Kim, K.J. Structural insights into domain movement and cofactor specificity of glutamate dehydrogenase from Corynebacterium glutamicum (2015), Biochem. Biophys. Res. Commun., 459, 387-392 .
Organisms: Corynebacterium glutamicum, Corynebacterium glutamicum ATCC 13032
Protein: gdh (P31026) [Corynebacterium glutamicum, Corynebacterium glutamicum ATCC 13032]
Cofactors: NADP+ (the NADP-binding pocket is mainly formed by the cofactor-binding domain, with partial contribution by the substrate-binding domain) [Corynebacterium glutamicum]
Variants: K116A (almost complete loss of activity) [Corynebacterium glutamicum]; K128A (almost complete loss of activity) [Corynebacterium glutamicum]; K92A (almost complete loss of activity) [Corynebacterium glutamicum]; N347A (almost complete loss of activity) [Corynebacterium glutamicum]; R208A (almost complete loss of activity) [Corynebacterium glutamicum]; S379A (almost complete loss of activity) [Corynebacterium glutamicum]
Crystal structure: in complex with NADPH and 2-oxoglutarate. The enzyme functions as a hexamer, and each monomer comprises a Rossmann-fold cofactor-binding domain and a substrate-binding domain. In the apo-form, GDH exists as an open state, and upon binding of the substrate and cofactor the protein undergoes a conformation change to a closed state [Corynebacterium glutamicum]

Geng, F.; Ma, C.W.; Zeng, A.P. Reengineering substrate specificity of E. coli glutamate dehydrogenase using a position-based prediction method (2017), Biotechnol. Lett., 39, 599-605 .
Organisms: Escherichia coli
Protein: gdhA (Q8XDW9)
Substrates and products: L-glutamate + H2O + NADP+ -> 2-oxoglutarate + NH3 + NADPH + H+; L-homoserine + H2O + NAD+ -> 4-hydroxy-2-oxobutanoate + NH3 + NADH
Variants: K92C (altering substrate specificity from glutamate to homoserine for a de novo 1,3-propanediol biosynthetic pathway, 5.5fold increase in speific activity with homoserine); K92M (altering substrate specificity from glutamate to homoserine for a de novo 1,3-propanediol biosynthetic pathway, 2.8fold increase in speific activity with homoserine); K92V (altering substrate specificity from glutamate to homoserine for a de novo 1,3-propanediol biosynthetic pathway, 7.2fold increase in speific activity with homoserine)

Garcia-Galan, C.; Barbosa, O.; Fernandez-Lafuente, R. Stabilization of the hexameric glutamate dehydrogenase from Escherichia coli by cations and polyethyleneimine (2013), Enzyme Microb. Technol., 52, 211-217 .
Organisms: Escherichia coli
Source tissue: commercial preparation
Stability: in presence of polyethyleneimine , the enzyme almost maintains the full initial activity after 2 h under conditions where the untreated enzyme retains only 20% of the initial activity, and the effect of the enzyme concentration on enzyme stability almost disappears. This stabilization is maintained in the pH range 59, but it is lost at high ionic strength.; the stability of this enzyme is increased in the presence of Li+ in concentrations ranging from 1 to 10 mM, 1 M of sodium phosphate, or 1 M ammonium sulfate, and a very significant dependence of the enzyme stability on protein concentration is found
Application: synthesis (in presence of polyethyleneimine , the enzyme almost maintains the full initial activity after 2 h under conditions where the untreated enzyme retains only 20% of the initial activity, and the effect of the enzyme concentration on enzyme stability almost disappears. This stabilization is maintained in the pH range 59, but it is lost at high ionic strength. This polyethyleneimine -GDH composite is much more stable than the unmodified enzyme in stirred systems)

Wakamatsu, T.; Higashi, C.; Ohmori, T.; Doi, K.; Ohshima, T. Biochemical characterization of two glutamate dehydrogenases with different cofactor specificities from a hyperthermophilic archaeon Pyrobaculum calidifontis (2013), Extremophiles, 17, 379-389 .
Organisms: Pyrobaculum calidifontis, Pyrobaculum calidifontis JCM 11548
Protein: Pcal_1606 (A3MWK6) [Pyrobaculum calidifontis, Pyrobaculum calidifontis JCM 11548]
Substrates and products: 2-oxobutanoate + NH3 + NADPH + H+ <=> L-2-aminobutanoate + H2O + NADP+ (2.6% of the activity with 2-oxoglutarate) [Pyrobaculum calidifontis, Pyrobaculum calidifontis JCM 11548]; 2-oxoglutarate + NH3 + NADPH + H+ <=> L-glutamate + H2O + NADP+ [Pyrobaculum calidifontis, Pyrobaculum calidifontis JCM 11548]; 2-oxovalerate + NH3 + NADPH + H+ <=> L-valine + H2O + NADP+ (4.2% of the activity with 2-oxoglutarate) [Pyrobaculum calidifontis, Pyrobaculum calidifontis JCM 11548]; L-glutamate + H2O + NADP+ <=> 2-oxoglutarate + NH3 + NADPH + H+ [Pyrobaculum calidifontis, Pyrobaculum calidifontis JCM 11548]; L-norvaline + H2O + NADP+ <=> 2-oxopentanoate + NH3 + NADPH + H+ (3% of the activity with L-glutamate) [Pyrobaculum calidifontis, Pyrobaculum calidifontis JCM 11548]
Cofactors: NAD+ (about 17% of the activity with NADP+) [Pyrobaculum calidifontis]; NADH (about 7% of the activity with NADPH) [Pyrobaculum calidifontis]; NADP+ [Pyrobaculum calidifontis]; NADPH [Pyrobaculum calidifontis]
Inhibitors (-): Hg2+ (1 mM, 76% residual activity) [Pyrobaculum calidifontis]; isocitrate (10 M, 64% of initial activity) [Pyrobaculum calidifontis]; KCl (100 mM, 45% residual activity) [Pyrobaculum calidifontis]; NaCl (100 mM, 59% residual activity) [Pyrobaculum calidifontis]; oxaloacetate (10 mM, 63% residual activity) [Pyrobaculum calidifontis]
KM: 0.017 mM for NADPH (pH 9.0, 50°C) [Pyrobaculum calidifontis]; 0.035 mM for NADP+ (pH 9.5, 50°C) [Pyrobaculum calidifontis]; 1.7 mM for 2-oxoglutarate (pH 9.0, 50°C) [Pyrobaculum calidifontis]; 2.2 mM for NH3 (pH 9.0, 50°C) [Pyrobaculum calidifontis]; 3.4 mM for L-glutamate (pH 9.5, 50°C) [Pyrobaculum calidifontis]
kcat: 9.9 s-1 for NADP+ (pH 9.5, 50°C) [Pyrobaculum calidifontis]; 13 s-1 for L-glutamate (pH 9.5, 50°C) [Pyrobaculum calidifontis]; 92 s-1 for NADPH (pH 9.0, 50°C) [Pyrobaculum calidifontis]; 95 s-1 for 2-oxoglutarate (pH 9.0, 50°C) [Pyrobaculum calidifontis]; 100 s-1 for NH3 (pH 9.0, 50°C) [Pyrobaculum calidifontis]
kcat/KM: 3.8 mM-1 s-1 for L-glutamate (pH 9.5, 50°C) [Pyrobaculum calidifontis]; 45 mM-1 s-1 for NH3 (pH 9.0, 50°C) [Pyrobaculum calidifontis]; 56 mM-1 s-1 for 2-oxoglutarate (pH 9.0, 50°C) [Pyrobaculum calidifontis]; 280 mM-1 s-1 for NADP+ (pH 9.5, 50°C) [Pyrobaculum calidifontis]; 5400 mM-1 s-1 for NADPH (pH 9.0, 50°C) [Pyrobaculum calidifontis]
Subunits: hexamer (6 * 47700, calculated) [Pyrobaculum calidifontis]
Molecular weight: 270000 Da (gel filtration) [Pyrobaculum calidifontis]
Names used: Pcal_1606 [Pyrobaculum calidifontis]

Tomita, T.; Yin, L.; Nakamura, S.; Kosono, S.; Kuzuyama, T.; Nishiyama, M. Crystal structure of the 2-iminoglutarate-bound complex of glutamate dehydrogenase from Corynebacterium glutamicum (2017), FEBS Lett., 591, 1611-1622 .
Organisms: Corynebacterium glutamicum, Corynebacterium glutamicum ATCC 13869
Protein: A0A0U4QBJ6 [Corynebacterium glutamicum, Corynebacterium glutamicum ATCC 13869]
Substrates and products: 2-oxoglutarate + NH3 + NADH + H+ <=> L-glutamate + H2O + NAD+ [Corynebacterium glutamicum, Corynebacterium glutamicum ATCC 13869]; 2-oxoglutarate + NH3 + NADPH + H+ <=> L-glutamate + H2O + NADP+ [Corynebacterium glutamicum, Corynebacterium glutamicum ATCC 13869]; L-glutamate + H2O + NADP+ <=> 2-oxoglutarate + NH3 + NADPH + H+ [Corynebacterium glutamicum, Corynebacterium glutamicum ATCC 13869]
Cofactors: NADH (NADPH is 10000fold preferred over NADH) [Corynebacterium glutamicum]; NADPH [Corynebacterium glutamicum]
KM: 0.016 mM for NADPH (wild-type, pH 7.0,30°C) [Corynebacterium glutamicum]; 0.058 mM for NADPH (mutant K1376A, pH 7.0,30°C) [Corynebacterium glutamicum]; 0.073 mM for NADPH (mutant R290A, pH 7.0,30°C) [Corynebacterium glutamicum]; 0.093 mM for NADP+ (wild-type, pH 7.0,30°C) [Corynebacterium glutamicum]; 0.16 mM for NADPH (mutant S265A, pH 7.0,30°C) [Corynebacterium glutamicum]; 0.16 mM for NADH (wild-type, pH 7.0,30°C) [Corynebacterium glutamicum]; 0.69 mM for NADH (mutant K136A, pH 7.0,30°C) [Corynebacterium glutamicum]; 0.89 mM for 2-oxoglutarate (wild-type, pH 7.0,30°C) [Corynebacterium glutamicum]; 33 mM for NH3 (wild-type, pH 7.0,30°C) [Corynebacterium glutamicum]; 50 mM for L-glutamate (wild-type, pH 7.0,30°C) [Corynebacterium glutamicum]
kcat: 1.4 s-1 for NADH (wild-type, pH 7.0,30°C) [Corynebacterium glutamicum]; 2.3 s-1 for NADH (mutant K136A, pH 7.0,30°C) [Corynebacterium glutamicum]; 8.1 s-1 for NADP+ (wild-type, pH 7.0,30°C) [Corynebacterium glutamicum]; 9.3 s-1 for L-glutamate (wild-type, pH 7.0,30°C) [Corynebacterium glutamicum]; 1900 s-1 for NADPH (mutant K1376A, pH 7.0,30°C) [Corynebacterium glutamicum]; 2200 s-1 for NADPH (wild-type, pH 7.0,30°C) [Corynebacterium glutamicum]; 2500 s-1 for 2-oxoglutarate (wild-type, pH 7.0,30°C) [Corynebacterium glutamicum]; 3000 s-1 for NADPH (mutant R290A, pH 7.0,30°C) [Corynebacterium glutamicum]; 3300 s-1 for NADPH (mutant S265A, pH 7.0,30°C) [Corynebacterium glutamicum]; 3400 s-1 for NH3 (wild-type, pH 7.0,30°C) [Corynebacterium glutamicum]
kcat/KM: 0.19 mM-1 s-1 for L-glutamate (wild-type, pH 7.0,30°C) [Corynebacterium glutamicum]; 3.3 mM-1 s-1 for NADH (mutant K136A, pH 7.0,30°C) [Corynebacterium glutamicum]; 8.8 mM-1 s-1 for NADH (wild-type, pH 7.0,30°C) [Corynebacterium glutamicum]; 87 mM-1 s-1 for NADP+ (wild-type, pH 7.0,30°C) [Corynebacterium glutamicum]; 100 mM-1 s-1 for NH3 (wild-type, pH 7.0,30°C) [Corynebacterium glutamicum]; 2800 mM-1 s-1 for 2-oxoglutarate (wild-type, pH 7.0,30°C) [Corynebacterium glutamicum]; 21000 mM-1 s-1 for NADPH (mutant S265A, pH 7.0,30°C) [Corynebacterium glutamicum]; 34000 mM-1 s-1 for NADPH (mutant K1376A, pH 7.0,30°C) [Corynebacterium glutamicum]; 42000 mM-1 s-1 for NADPH (mutant R290A, pH 7.0,30°C) [Corynebacterium glutamicum]; 130000 mM-1 s-1 for NADPH (wild-type, pH 7.0,30°C) [Corynebacterium glutamicum]
Variants: K136A (residue is directly involved in binding the 2'-phosphate group of NADP+, increase in Km value for NADPH, fourfold increase in the Km value for NADH with a concomitant 1.6fold increase in the kcat value) [Corynebacterium glutamicum]; R290A (residue is directly involved in binding the 2'-phosphate group of NADP+, increase in Km value for NADPH) [Corynebacterium glutamicum]; S265A (residue is directly involved in binding the 2'-phosphate group of NADP+, increase in Km value for NADPH) [Corynebacterium glutamicum]
Crystal structure: complexed with NADP+ and 2-iminoglutarate. Among six subunits of hexameric GDH-binding NADP+, only four subunits bind 2-iminoglutarate in a closed form, while the other two are in an open form. In the closed form, 2-iminoglutarate is bound to the substrate-binding site with the 2-imino group stacked by the nicotinamide ring of the coenzyme, suggesting a prehydride transfer state [Corynebacterium glutamicum]
Cloning: expression in Escherichia coli [Corynebacterium glutamicum]